MNXR185768: trans,polycis-polyprenyl diphosphate synthase [(2Z,6E)-farnesyl diphosphate specific]

Reaction: diphosphate (MNXM11) + a mono-trans, poly-cis-polyisoprenyl diphosphate (MNXM19424) = (2Z,6Z)-farnesyl diphosphate (MNXM732546) + isopentenyl diphosphate (MNXM83)
Not balanced or not checked.
Compounds:
- diphosphate (MNXM11; chebi:33019), HO7P2, charge -3, SMILES [H]OP(=O)([O-])OP(=O)([O-])[O-]
- a mono-trans, poly-cis-polyisoprenyl diphosphate (MNXM19424; metacycM:Mono-trans-poly-cis-polyprenyl-PP)
- (2Z,6Z)-farnesyl diphosphate (MNXM732546; chebi:60374), C15H25O7P2, charge -3, SMILES CC(C)=CCC/C(C)=C\CC/C(C)=C\COP(=O)([O-])OP(=O)([O-])[O-]
- isopentenyl diphosphate (MNXM83; chebi:128769), C5H9O7P2, charge -3, SMILES C=C(C)CCOP(=O)([O-])OP(=O)([O-])[O-]
EC numbers: 2.5.1.88 (trans,polycis-polyprenyl diphosphate synthase [(2Z,6E)-farnesyl diphosphate specific])

The same reaction in each source database:
- ModelSEED rxn44509: Isopentenyldiphosphate + (2Z,6Z)-Farnesyl diphosphate = PPi + Mono-trans-poly-cis-polyprenyl-PP
